Tetrahydrofolate interconversion in Campylobacter jejuni (strain RM1221)

Class: One-carbon metabolism

Member: Bifunctional protein FolD, gene folD (CJE0942), UniProt Q5HUU1, EC 1.5.1.5, 3.5.4.9
  (6R)-5,10-methylene-5,6,7,8-tetrahydrofolate + NADP(+) = (6R)-5,10-methenyltetrahydrofolate + NADPH [RHEA:22812]
  (6R)-5,10-methenyltetrahydrofolate + H2O = (6R)-10-formyltetrahydrofolate + H(+) [RHEA:23700]
  Function: Catalyzes the oxidation of 5,10-methylenetetrahydrofolate to 5,10-methenyltetrahydrofolate and then the hydrolysis of 5,10-methenyltetrahydrofolate to 10-formyltetrahydrofolate.
  Evidence for the pathway: by sequence model
Member: Serine hydroxymethyltransferase, gene glyA (CJE0451), UniProt Q5HW65, EC 2.1.2.1
  (6R)-5,10-methylene-5,6,7,8-tetrahydrofolate + glycine + H2O = (6S)-5,6,7,8-tetrahydrofolate + L-serine [RHEA:15481]
  Cofactors: pyridoxal 5'-phosphate
  Location: Cytoplasm
  Function: Catalyzes the reversible interconversion of serine and glycine with tetrahydrofolate (THF) serving as the one-carbon carrier. This reaction serves as the major source of one-carbon groups required for the biosynthesis of purines, thymidylate, methionine, and other important biomolecules. Also exhibits THF-independent aldolase activity toward beta-hydroxyamino acids, producing glycine and aldehydes, via a retro-aldol mechanism.
  Evidence for the pathway: by sequence model
